A biochemical reaction

[Equation]
L-Noradrenaline + H2O + Oxygen <=> 3,4-Dihydroxymandelaldehyde + Ammonia + Hydrogen peroxide

[Compounds]
- H2O (C00001, H2O)
- Oxygen (C00007, O2)
- Ammonia (C00014, NH3)
- Hydrogen peroxide (C00027, H2O2)
- L-Noradrenaline (C00547, C8H11NO3)
- 3,4-Dihydroxymandelaldehyde (C05577, C8H8O4)

[Substrate-product pairs]
- L-Noradrenaline / 3,4-Dihydroxymandelaldehyde (RC00160)
- Oxygen / Hydrogen peroxide (RC02755)

[Pathways]
- Tyrosine metabolism (map00350)
- Metabolic pathways (map01100)

This reaction is 4-[(1R)-2-amino-1-hydroxyethyl]-1,2-benzenediol:oxygen oxidoreductase(deaminating)(flavin-containing).
KEGG reaction R02532

[Enzymes]
- monoamine oxidase (EC 1.4.3.4)

[Orthologs]
- monoamine oxidase (MAO, aofH, K00274): human MAOA, MAOB

[Cross-references]
- RHEA: 69079
